Data on one enzyme class from the literature (BRENDA)
Reaction: (2S)-3-sulfolactaldehyde + NAD(P)+ + H2O = (2S)-3-sulfolactate + NAD(P)H + H+

Felux A.-K, F.A.; Spiteller D, S.D.; Klebensberger J, K.J.; Schleheck D, S.D. Entner-Doudoroff pathway for sulfoquinovose degradation in Pseudomonas putida SQ1 (2015), Proc. Natl. Acad. Sci. USA, 112, E4298-E4305.
Organisms: Pseudomonas putida, Pseudomonas putida SQ1
Natural substrates and products: (2S)-3-sulfolactaldehyde + NAD+ + H2O -> (2S)-3-sulfolactate + NADH + H+ [Pseudomonas putida, Pseudomonas putida SQ1]; (2S)-3-sulfolactaldehyde + NADP+ + H2O -> (2S)-3-sulfolactate + NADPH + H+ [Pseudomonas putida, Pseudomonas putida SQ1]
Cofactors: NAD+ [Pseudomonas putida]; NADP+ [Pseudomonas putida]
KM: 0.14 mM for (2S)-3-sulfolactaldehyde (with NAD+ as cosubstrate, in 50 mM Tris-HCl (pH 7.5), temperature not specified in the publication) [Pseudomonas putida]; 0.14 mM for (2S)-3-sulfolactaldehyde (with NADP+ as cosubstrate, in 50 mM Tris-HCl (pH 7.5), temperature not specified in the publication) [Pseudomonas putida]
kcat: 11.4 s-1 for (2S)-3-sulfolactaldehyde (with NADP+ as cosubstrate, in 50 mM Tris-HCl (pH 7.5), temperature not specified in the publication) [Pseudomonas putida]; 11.8 s-1 for (2S)-3-sulfolactaldehyde (with NAD+ as cosubstrate, in 50 mM Tris-HCl (pH 7.5), temperature not specified in the publication) [Pseudomonas putida]
kcat/KM: 81.4 mM-1 s-1 for (2S)-3-sulfolactaldehyde (with NADP+ as cosubstrate, in 50 mM Tris-HCl (pH 7.5), temperature not specified in the publication) [Pseudomonas putida]; 84.2 mM-1 s-1 for (2S)-3-sulfolactaldehyde (with NAD+ as cosubstrate, in 50 mM Tris-HCl (pH 7.5), temperature not specified in the publication) [Pseudomonas putida]

Burrichter, A.; Denger, K.; Franchini, P.; Huhn, T.; Müller, N.; Spiteller, D.; Schleheck, D. Anaerobic degradation of the plant sugar sulfoquinovose concomitant with H2S production Escherichia coli K-12 and Desulfovibrio sp. strain DF1 as co-culture model (2018), Front. Microbiol., 9, 2792 .
Organisms: Desulfovibrio sp. DF1
Natural substrates and products: (2S)-3-sulfolactaldehyde + NAD+ + H2O -> (2S)-3-sulfolactate + NADH + H+
Substrates and products: no activity with lactaldehyde or acetaldehyde
Cofactors: NAD+ (dependent on)
Subunits: x * 55000, SDS-PAGE; x * 54900, calculated from amino acid sequence

Enzyme: EC 1.2.1.97: 3-sulfolactaldehyde dehydrogenase.
Class: Oxidoreductases > Acting on the aldehyde or oxo group of donors > With NAD+ or NADP+ as acceptor
Synonyms: SLA dehydrogenase, SlaB
MetaCyc pathways: sulfoquinovose degradation II; sulfoquinovose degradation III; sulfoquinovose degradation VI
Felux A.-K 2015, Names used: SLA dehydrogenase [Pseudomonas putida]
Burrichter 2018, Names used: SLA dehydrogenase; SlaB